Organism: Homo sapiens
Source: TRRUST v2
Content: regulatory links found by sentence-based text mining and checked by hand

Activated targets (1):
- TAF12 (TATA-box binding protein associated factor 12): PMID 15735663

Targets, direction not stated (1):
- ERBB2 (erb-b2 receptor tyrosine kinase 2): PMID 10698518

Transcription factor: ATF7 (activating transcription factor 7)
